MNXR188672: Phosphatidylinositol N-acetylglucosaminyltransferase

Reaction: UDP (MNXM1102128) + N-Acetyl-D-glucosaminylphosphatidylinositol (MNXM1104776) + H(+) (MNXM1) = Phosphatidylinositol (homo sapiens) (MNXM1104079) + UDP-N-acetyl-alpha-D-glucosamine (MNXM1104529)
Mass and charge balanced.
Compounds:
- UDP (MNXM1102128; chebi:58223), C9H11N2O12P2, charge -3, SMILES O=C1C=CN([C@@H]2O[C@H](COP(=O)([O-])OP(=O)([O-])[O-])[C@@H](O)[C@H]2O)C(=O)N1
- N-Acetyl-D-glucosaminylphosphatidylinositol (MNXM1104776; biggM:acgpail_hs), C19H29NO18P*2, charge -1, SMILES [*]C(=O)OC[C@H](COP(=O)([O-])O[C@@H]1[C@H](O)[C@H](O)[C@@H](O)[C@H](O)[C@H]1O[C@H]1O[C@H](CO)[C@@H](O)[C@H](O)[C@H]1NC(C)=O)OC([*])=O
- H(+) (MNXM1; mnx:PROTON), H, charge 1, SMILES [H+]
- Phosphatidylinositol (homo sapiens) (MNXM1104079; biggM:pail_hs), C11H16O13P*2, charge -1, SMILES [*]C(=O)OC[C@H](COP(=O)([O-])O[C@@H]1[C@H](O)[C@H](O)[C@@H](O)[C@H](O)[C@H]1O)OC([*])=O
- UDP-N-acetyl-alpha-D-glucosamine (MNXM1104529; chebi:57705), C17H25N3O17P2, charge -2, SMILES CC(=O)N[C@H]1[C@@H](OP(=O)([O-])OP(=O)([O-])OC[C@H]2O[C@@H](N3C=CC(=O)NC3=O)[C@H](O)[C@@H]2O)O[C@H](CO)[C@@H](O)[C@@H]1O

The same reaction in each source database:
- BiGG PIACGT (Phosphatidylinositol N-acetylglucosaminyltransferase): H+ + UDP C9H11N2O12P2 + N-Acetyl-D-glucosaminylphosphatidylinositol = UDP-N-acetyl-D-glucosamine + Phosphatidylinositol (homo sapiens)
